DMBX1 (Homo sapiens): relations recorded in Comparative Toxicogenomics Database

DMBX1 is affected by N(alpha)-methyl-L-tryptophan [PMID 31054353]; Resveratrol [PMID 23557933]; aflatoxin B1 [PMID 27153756]; aristolochic acid A [PMID 33212167]; benzo[a]pyrene [PMID 27901495]; bisphenol A [PMID 25181051, 30951980, 36232920]; calcitriol [PMID 21592394]; ethylparaben [PMID 37690743]; paracetamol [PMID 22230336]; pesticide [PMID 30248838]; silicon dioxide [PMID 25895662]; testosterone [PMID 21592394]; troglitazone [PMID 19140230]; valproic acid [PMID 29154799].